MNXR108900: reaction in the MetaNetX namespace

Reaction: 7-hydroxy-6-methyl-8-(1-D-ribityl)lumazine (MNXM1364227) = 6,7-dimethyl-8-(1-D-ribityl)lumazine (MNXM1364402)
Not balanced or not checked.
Compounds:
- 7-hydroxy-6-methyl-8-(1-D-ribityl)lumazine (MNXM1364227; chebi:27581), C12H16N4O7, charge 0, SMILES CC1=C(O)N(C[C@H](O)[C@H](O)[C@H](O)CO)C2=NC(=O)NC(=O)C2=N1
- 6,7-dimethyl-8-(1-D-ribityl)lumazine (MNXM1364402; chebi:58201), C13H17N4O6, charge -1, SMILES CC1=C(C)N(C[C@H](O)[C@H](O)[C@H](O)CO)C2=NC(=O)[N-]C(=O)C2=N1

The same reaction in each source database:
- KEGG R04458: 6,7-Dimethyl-8-(D-ribityl)lumazine <=> 7-Hydroxy-6-methyl-8-ribityllumazine
